Kinetic measurements of one enzymatic reaction
Cavia porcellus: carbonyl reductase (NADPH) (EC 1.1.1.184). Source: Purification and characterization of a novel pyrazole-sensitive carbonyl reductase in guinea pig lung (PMID 6753749).
  forward direction; tissue lung; rate law Michaelis-Menten; pH 6, 25 °C; Km(Pyridine-3-aldehyde) 0.00013 M, concentration(NADH) 8e-05 M, Vmax 0.000468 katal g^-1
Mesocricetus auratus: carbonyl reductase (NADPH) (EC 1.1.1.184).
  forward direction; rate law Michaelis-Menten; recombinant; pH 7, 25 °C; Km(Pyridine-3-aldehyde) 3.3e-05 M, Vmax 8.334e-05 katal g^-1, concentration(NADH) 0.0001 M, Vmax/Km(Pyridine-3-aldehyde) 2.533 katal M^-1 g^-1
Mus musculus: carbonyl reductase (NADPH) (EC 1.1.1.184).
  forward direction; rate law Sequential ordered Bi Bi; recombinant; pH 7, 25 °C; kcat/Km(Pyridine-3-aldehyde) 3600 M^-1 s^-1, Km(NADH) 6.5e-05 M, kcat/Km(NADH) 2.7e+04 M^-1 s^-1, Kd(NADH) 0.00033 M, kcat 1.8 s^-1, Km(Pyridine-3-aldehyde) 0.00048 M
  forward direction; rate law Competitive product inhibition; recombinant; pH 7, 25 °C; Ki(NAD+) 0.0021 M, concentration(Pyridine-3-aldehyde) 0.005 M
  forward direction; rate law Competitive inhibition; recombinant; pH 7, 25 °C; concentration(Pyridine-3-aldehyde) 0.005 M, Ki(AMP) 0.011 M

Reaction: NADH + H+ + Pyridine-3-aldehyde <-> NAD+ + 3-Pyridinemethanol (SABIO-RK)